Relations of Homo sapiens P4HA1 in Comparative Toxicogenomics Database, through Pathway Commons
Pathway Commons computed the links between genes from records about chemicals. Many just mean that two genes share a chemical or a treatment in the cited papers.

P4HA1 has its expression controlled by FGF2 [PMID 37664457]; HIF1A [PMID 23423382].
P4HA1 has its state changed by AQP7 [PMID 11972053, 32406909]; AQP9 [PMID 11972053, 19341753, 32406909]; AS3MT [PMID 28537708, 32406909]; CTSL [PMID 23968587, 32406909]; GSTO1 [PMID 16930657, 32406909]; PNP [PMID 12928150, 19248796, 32406909]; SLCO1B1 [PMID 16479312, 32406909].
P4HA1 is affected by (-)-demecolcine [PMID 23649840]; 2,2',4,4'-Tetrabromodiphenyl ether [PMID 31675489]; 2,3,7,8-tetrachlorodibenzodioxine [PMID 16443690, 18495758, 20106945, 21632981, 32109520]; 2,4,6-tribromophenol [PMID 31675489]; 2,4-dibromophenyl 2,4,6-tribromophenyl ether [PMID 31675489]; 3,3',5,5'-tetrabromobisphenol A [PMID 31675489]; 4,4'-sulfonyldiphenol [PMID 34186270]; Arsenic Trioxide [PMID 15725085]; Bisphenol B [PMID 34186270]; Delta(9)-tetrahydrocannabinol [PMID 32272438]; Glucose [PMID 22314686]; Lactic Acid [PMID 30851411]; Resveratrol [PMID 23557933]; Vincristine [PMID 23649840]; Yessotoxin [PMID 30679557]; adefovir pivoxil [PMID 25596134]; aflatoxin B1 [PMID 20106945, 30157460]; all-trans-retinoic acid [PMID 33167477]; aristolochic acid A [PMID 33212167]; arsenite(3-) [PMID 32406909]; benzo[a]pyrene [PMID 21632981]; benzo[e]pyrene [PMID 30157460]; benzoates [PMID 29472718]; bis(2-ethylhexyl) phthalate [PMID 31163220]; bisphenol A [PMID 24909818, 25181051, 30903817, 31675489, 34186270, 37567409].
P4HA1 is affected by bisphenol F [PMID 34186270]; bleomycin A5 [PMID 21040473]; cadmium dichloride [PMID 25596134]; chloroacetaldehyde [PMID 25596134]; cidofovir anhydrous [PMID 25596134]; cisplatin [PMID 25596134]; clodronic acid [PMID 25596134]; cobalt dichloride [PMID 19376846, 22202117, 24386269]; copper(II) sulfate [PMID 19549813]; cyclosporin A [PMID 20106945, 21632981, 25562108]; decabromodiphenyl ether [PMID 31675489]; desferrioxamine B [PMID 19515424]; dicrotophos [PMID 28302478]; dioxygen [PMID 20042640, 20880076, 23423382, 23880069, 24236059, 25596134 and 2 more]; disodium selenite [PMID 18514395]; doxorubicin [PMID 29385562]; ethanol [PMID 23378141]; ferric ammonium citrate [PMID 19515424]; folic acid [PMID 23378141]; formaldehyde [PMID 23649840]; ifosfamide [PMID 25596134]; ivermectin [PMID 32959892]; methapyrilene [PMID 30157460]; methylmercury chloride [PMID 23179753, 27188386]; nickel dichloride [PMID 21455298].
P4HA1 is affected by oxaliplatin [PMID 17762391]; paracetamol [PMID 25704631, 33387578]; perfluorooctanoic acid [PMID 27614199, 36326898]; quercetin [PMID 21632981]; selenomethylselenocysteine [PMID 18514395]; sodium arsenite [PMID 19590694, 34032870]; sunitinib [PMID 31533062]; tert-butyl hydroperoxide [PMID 15336504]; thimerosal [PMID 27188386]; torkinib [PMID 30679557]; valproic acid [PMID 23179753, 25979313, 27188386, 29154799]; vorinostat [PMID 27188386]; zinc dichloride [PMID 22202117]; zoledronic acid [PMID 25596134].
P4HA1 is in a complex with G3BP1; HIF1A.